# Dlg4-Cacng8 complex

Organism: Rattus norvegicus
Source: CORUM
Purification: anti bait coimmunoprecipitation
Reference: PMID 24418105

Transmembrane alpha-amino-3-hydroxy-5-methyl-4-isoxazole propionate (AMPA) receptor regulatory proteins (TARPs) are auxiliary subunits that regulate AMPA receptor trafficking to the plasma membrane and localization to postsynaptic sites. The classical TARP family consists of four members: stargazin/gamma-2, gamma-3, gamma-4 and gamma-8. The TARP gamma-8 isoform, which is highly expressed in the hippocampus, has a unique, long C-terminal domain with five distinct regions: two glycine-rich regions, a serine/arginine-rich region, a proline/alanine (P/A) rich region, and a PSD-95/Dlg/ZO-1 (PDZ) binding motif.

Subunits (2):
- Cacng8 (calcium voltage-gated channel auxiliary subunit gamma 8): Voltage-dependent calcium channel gamma-8 subunit
- Dlg4 (discs large MAGUK scaffold protein 4): Disks large homolog 4

Synonyms: Psd95-TARP gamma-8 complex
Functions: calcium channel activity; receptor activity; transmembrane transport
